Caption: Chemical structures of 5-methylcytosine (5mC) and its oxidation products 5-hydroxymethylcytosine (5hmC), 5-formylcytosine (5fC) and 5-carboxylcytosine (5caC). The potential involvement of these modified cytosine bases in several pathways of passive (replication-dependent) and active (replication-independent) DNA demethylation is indicated. One active demethylation pathway is proposed to include consecutive oxidation steps followed by removal of 5caC by thymine DNA glycosylase (TDG) in a base excision repair (BER) scheme or by decarboxylation arriving back at cytosine (C). DNMT, DNA methyltransferase.
Paper: 5-hydroxymethylcytosine and its potential roles in development and cancer. Gerd P Pfeifer, et al. Epigenetics Chromatin. 2013;6:10-10. PMC3645968, F1
Pathway figure: Chemical structures of 5-methylcytosine (5mC) and its oxidation products 5-hydroxymethylcytosine (5hmC), 5-formylcytosine (5fC) and 5-carboxylcytosine (5caC)
